# NRIP1-Pparg-Rxra complex
Organism: Mammalia
Source: CORUM 5.0

Subunits:
1. NRIP1
2. Pparg
3. Rxra